Cxcr2-Nherf1-PLC-beta-2 complex
Mus musculus, CORUM

The macromolecular Cxcr2-Nherf1-PLC-beta-2 signaling complex enables CXCR2 to transduce its signal to PLC-\u00012 with efficiency and specificity, and this complex is a prerequisite for the CXCR2 ligand-induced calcium signaling and the resultant neutrophil migration during various inflammatory diseases, such as atherosclerosis, cystic fibrosis, and inflammatory bowel disease.

Functions: neutrophil migration; calcium-mediated signaling; neutrophil chemotaxis; chemokine-mediated signaling pathway
Disease: CXCR2 macromolecular complex might be a potential therapeutic target for neutrophil infiltration-associated inflammatory diseases.
Cell line: bone marrow neutrophils
Purification: anti bait coimmunoprecipitation
Reference: PMID 22203670

Subunits (3):
- Cxcr2 (C-X-C motif chemokine receptor 2): C-X-C chemokine receptor type 2
- Nherf1 (NHERF family PDZ scaffold protein 1): Na(+)/H(+) exchange regulatory cofactor NHE-RF1
- Plcb2 (phospholipase C, beta 2): 1-phosphatidylinositol 4,5-bisphosphate phosphodiesterase beta-2
